Organism: Neurospora crassa (strain ATCC 24698 / 74-OR23-1A / CBS 708.71 / DSM 1257 / FGSC 987)

Sub-pathway: 5-aminolevulinate from glycine
Step 1 of 1: 5-aminolevulinate synthase, mitochondrial, gene alv-1, UniProt Q7RVY5, EC 2.3.1.37
  succinyl-CoA + glycine + H(+) = 5-aminolevulinate + CO2 + CoA [RHEA:12921]
  Cofactors: pyridoxal 5'-phosphate
  Location: Mitochondrion matrix
  Evidence for the pathway: by similarity

Sub-pathway: coproporphyrinogen-III from 5-aminolevulinate
Step 2 of 4: Porphobilinogen deaminase, gene pda-1, UniProt Q6MW51, EC 2.5.1.61
  4 porphobilinogen + H2O = hydroxymethylbilane + 4 NH4(+) [RHEA:13185]
  Cofactors: dipyrromethane
  Function: Tetrapolymerization of the monopyrrole PBG into the hydroxymethylbilane pre-uroporphyrinogen in several discrete steps.

Pathway: protoporphyrin-IX biosynthesis (porphyrin-containing compound metabolism) in Neurospora crassa (strain ATCC 24698 / 74-OR23-1A / CBS 708.71 / DSM 1257 / FGSC 987).
